MNXR196733: olivetol synthase (tetraketide synthase)

Reaction: malonyl-CoA + 3,5-dioxodecanoyl-CoA + H(+) = 3,5,7-trioxododecanoyl-CoA + CO2 + CoA
Mass and charge balanced.
Compounds:
- malonyl-CoA (MNXM1106093; chebi:57384), C24H33N7O19P3S, charge -5, SMILES CC(C)(COP(=O)([O-])OP(=O)([O-])OC[C@H]1O[C@@H](N2C=NC3=C2N=CN=C3N)[C@H](O)[C@@H]1OP(=O)([O-])[O-])[C@@H](O)C(=O)NCCC(=O)NCCSC(=O)CC(=O)[O-]
- 3,5-dioxodecanoyl-CoA (MNXM1372597; metacycM:CPD-14687), C31H46N7O19P3S, charge -4, SMILES CCCCCC(=O)CC(=O)CC(=O)SCCNC(=O)CCNC(=O)[C@H](O)C(C)(C)COP(=O)([O-])OP(=O)([O-])OC[C@H]1O[C@@H](N2C=NC3=C2N=CN=C3N)[C@H](O)[C@@H]1OP(=O)([O-])[O-]
- H(+) (MNXM1; mnx:PROTON), H, charge 1, SMILES [H+]
- 3,5,7-trioxododecanoyl-CoA (MNXM1372580; chebi:66957), C33H48N7O20P3S, charge -4, SMILES CCCCCC(=O)CC(=O)CC(=O)CC(=O)SCCNC(=O)CCNC(=O)[C@H](O)C(C)(C)COP(=O)([O-])OP(=O)([O-])OC[C@H]1O[C@@H](N2C=NC3=C2N=CN=C3N)[C@H](O)[C@@H]1OP(=O)([O-])[O-]
- CO2 (MNXM13; chebi:16526), CO2, charge 0, SMILES O=C=O
- CoA (MNXM727276; chebi:57287), C21H32N7O16P3S, charge -4, SMILES CC(C)(COP(=O)([O-])OP(=O)([O-])OC[C@H]1O[C@@H](N2C=NC3=C2N=CN=C3N)[C@H](O)[C@@H]1OP(=O)([O-])[O-])[C@@H](O)C(=O)NCCC(=O)NCCS

The same reaction in each source database:
- MetaCyc RXN-13663 (olivetol synthase (tetraketide synthase)): 3,5-dioxodecanoyl-CoA + malonyl-CoA + H+ => 3,5,7-trioxododecanoyl-CoA + coenzyme A + CO2
